# tetrathionate reductase subunit A
KEGG ortholog K08357
Symbol: ttrA

## Reactions catalysed
* Tetrathionate + 2 e- <=> 2 Thiosulfate (R10150)

## Pathways
* Sulfur metabolism (map00920)
* Metabolic pathways (map01100)
* Microbial metabolism in diverse environments (map01120)
* Sulfur cycle (map01320)
* Two-component system (map02020)

## Functional classification
* KEGG Orthology (KO) > Brite Hierarchies > Protein families: signaling and cellular processes > Transporters
* Transporters > Other transporters > Transmembrane electron carriers

## Cross-references
* COG: COG0243
* TC: 5.A.3.10

## References
* Hensel M et al. The genetic basis of tetrathionate respiration in Salmonella typhimurium. Mol Microbiol 32:275-87 (1999) doi:10.1046/j.1365-2958.1999.01345.x
